H2AX (Homo sapiens): relations recorded in PhosphoSitePlus

H2AX has its phosphorylation controlled by ATM [PMID 9488723, 10477747, 10734083, 11571274, 12519769, 12607005 and 249 more]; BAZ1B [PMID 19092802, 19234442, 20703100, 21983960, 26628370, 31151422 and 2 more]; CSNK2A1 [PMID 25252977]; JMJD6 [PMID 27813335, 30185813, 31736361]; PRKDC [PMID 9488723, 10477747, 10734083, 12519769, 12607005, 12692309 and 248 more]; RPS6KA3 [PMID 21224359, 33574926]; STK4 [PMID 9488723, 10477747, 10734083, 12519769, 12607005, 12692309 and 248 more].
H2AX has its state changed by ATM [PMID 9488723, 10477747, 10734083, 10959836, 11571274, 11934988 and 260 more]; BAZ1B [PMID 19092802, 19234442, 20703100, 21983960, 23555303, 23667505 and 4 more].